Reaction: (2S)-2-methylbutanoyl-CoA + 3-dodecanoyl-4-(3-methylbutanoyl)sucrose = CoA + 3-dodecanoyl-3'-(2-methylbutanoyl)-4-(3-methylbutanoyl)sucrose
Mass and charge balanced.

The same reaction in each source database:
- MetaCyc: 3-dodecanoyl-4-(3-methylbutanoyl)sucrose + 2-methylbutanoyl-CoA => 3-dodecanoyl-3'-(2-methylbutanoyl)-4-(3-methylbutanoyl)sucrose + coenzyme A

Names: sucrose 3-lauroyl-4-isovaleroyl-3'-(2-methyl)butyryltransferase
EC numbers: 2.3.1
Source identifiers: MetaCyc RXN18C3-48
MetaNetX MNXR165315
